Target: IGHV3-30
Organism: Homo sapiens
Identifier: P01768
Protein name: Immunoglobulin heavy variable 3-30

Regulation collected from pathway and interaction resources:
1. FOXP3 (Forkhead box protein P3) regulates transcription of IGHV3-30 [HTRIdb; PMID 20554955]

Intercellular roles and location: cell surface, ecm, extracellular, plasma membrane, secreted